Reactions and enzymes of one metabolic pathway
1. stearoyl-[acyl-carrier protein] + sn-glycerol 3-phosphate = acyl-carrier protein + 1-stearoyl-sn-glycerol 3-phosphate
   enzyme: glycerol-3-phosphate 1-O-acyltransferase (EC 2.3.1.15) [Homo sapiens GPAM, GPAT2, GPAT3, GPAT4; Mus musculus Gpam, Gpat2, Gpat3, Gpat4; Saccharomyces cerevisiae S288C SCT1, GPT2; Escherichia coli K-12 plsB, plsY; Arabidopsis thaliana GPAT1, GPAT2, GPAT3, GPAT5, GPAT7, GPAT8, GPAT9, ATS1]
   note: natural substrates, generic, protein
   ids: MetaCyc RXN-16024; BRENDA BS320529
2. 1-stearoyl 2-acyl-sn-glycerol 3-phosphate + reduced ferredoxin [iron-sulfur] cluster + dioxygen + H+ = 1-oleoyl 2-acyl-sn-glycerol 3-phosphate + oxidized ferredoxin [iron-sulfur] cluster + H2O
   enzyme: sn-1 stearoyl-lipid 9-desaturase (EC 1.14.19.28)
   note: natural substrates, generic, protein
   ids: MetaCyc RXN-16023
3. acyl-[acyl-carrier protein] + 1-stearoyl-sn-glycerol 3-phosphate = 1-stearoyl 2-acyl-sn-glycerol 3-phosphate + soluble [acyl-carrier protein]
   enzyme: 1-acylglycerol-3-phosphate O-acyltransferase (EC 2.3.1.51) [Homo sapiens ABHD5, GPAT2, GPAT3, LCLAT1, MBOAT2, LPCAT1, LPCAT2, AGPAT1, AGPAT2, AGPAT3, AGPAT4, AGPAT5; Mus musculus Abhd5, Gpat2, Gpat3, Lclat1, Lpcat1, Lpcat2, Agpat1, Agpat2, Agpat3, Agpat4, Agpat5, Pnpla3; Saccharomyces cerevisiae S288C ALE1, ICT1, LOA1, SLC1; Escherichia coli K-12 plsC, yihG; Arabidopsis thaliana At4g24160, LPAT1, LPAT2, LPAT3, LPAT4, LPAT5, LPEAT1]
   note: natural substrates, generic, protein
   ids: MetaCyc RXN-16067
Gene names in square brackets are Swiss-Prot proteins with that EC number.

Pathway: oleate biosynthesis III (cyanobacteria) (MetaCyc pathway; reactions matched in BKMS-react)